dhrs3a (ZFIN:ZDB-GENE-040801-217)
Organism: Danio rerio
Type: Gene Ontology causal activity model

Annotated activities:
- dhrs3a acts causally upstream of or within regulation of retinoic acid receptor signaling pathway [mutant phenotype: PMID 19874812]